Metabolic Messengers: ceramides
Metabolic Messengers: ceramides. Scott A. Summers, et al. Nat Metab. ;1(11):1051-1058. PMC7549391, F2

Left, simplified schematic of the ceramide-biosynthesis pathway, highlighting enzymes discussed in this review. Pharmacological inhibition or genetic depletion of SPT, CERS1, CERS6 and DES1 lowers ceramides and ameliorates insulin resistance and cardiometabolic disorders. Moreover, transgenic overexpression of ASAH1, ADIPOR1 or ADIPOR2 produces the same beneficial effects. Right, simplified schematic depicting the central hypothesis that ceramides are gauges of FFA excess. The mechanisms that ceramides invoke are as follows: (1) redistribution of CD36 toward the plasma membrane, thus facilitating the safe uptake of FFA and enhancing the conversion of fatty acids into acyl-CoA; (2) induction of Srebf1, thus stimulating the synthesis of cholesterol, a partner of ceramide and sphingomyelin in lipid rafts, and inducing genes that facilitate the conversion of FFA into inert triglycerides; (3) inhibition of Akt (PKB), which slows glucose utilization in adipose tissue and muscle, thus facilitating the usage of lipids for energy, while inhibiting hepatic gluconeogenesis; (4) inhibition of HSL, which prevents liberation of additional FFA from lipid droplest; (5) inhibition of mitochondrial complexes, thus calibrating the metabolic efficiency in situations with energy surplus; (6) repression of lipase expression by ceramide synthases. KDSR, 3-ketodihydrosphingosine reductase; ASAH1, acid ceramidase; MFF, mitochondrial fission factor.

Possible Homo sapiens genes, matched automatically to the figure's text: CD36, KDSR, CERS6, CERS2, CERS3, CERS1, CERS4, CERS5, MFF, ASAH1, SREBF1, ADIPOR1, ADIPOR2
Possible Mus musculus genes, matched automatically to the figure's text: Cd36, Spt, Kdsr, Cers6, Cers2, Cers3, Cers1, Cers4, Cers5, Mff, Asah1, Srebf1, Adipor1, Adipor2
